Reaction: H2O + Lactulose <-> beta-D-Galactose + D-Fructose (SABIO-RK)
MetaNetX Reaction: MNXR172751

Trichoderma reesei: beta-galactosidase (EC 3.2.1.23), bga1 (Q70SY0). Source: Characterization of the bga1-encoded glycoside hydrolase family 35 beta-galactosidase of Hypocrea jecorina with galacto-beta-D-galactanase activity (PMID 17381511).
  - H2O + Lactulose => D-Fructose + beta-D-Galactose; rate law Michaelis-Menten; recombinant; pH 5, 30 °C; concentration(unknown compound) 0.001 mg/ml, Km(Lactulose) 0.00056 ± 6e-05 M, Vmax 1.274e-05 ± 3.4e-07 mol s^-1 g^-1, kcat 1.52 ± 0.04 s^-1, kcat/Km(Lactulose) 7.98 ± 0.78 l g^-1 s^-1